# FBLN7
Organism: Homo sapiens
Identifier: Q53RD9
Protein name: Fibulin-7

Regulation collected from pathway and interaction resources:
- AR (Androgen receptor) regulates transcription of FBLN7 [HTRIdb; PMID 20610535]
- FOXP3 (Forkhead box protein P3) regulates transcription of FBLN7 [HTRIdb; PMID 20554955]

Intercellular roles and location: adhesion, ecm, matrix adhesion, secreted